Pathway: L-isoleucine biosynthesis
Organism: Francisella tularensis subsp. tularensis (strain WY96-3418)

Class: Amino-acid biosynthesis

Sub-pathway: L-isoleucine from 2-oxobutanoate
Step 3 of 4: Dihydroxy-acid dehydratase, gene ilvD (FTW_1090), UniProt A4IYA1, EC 4.2.1.9
  (2R)-2,3-dihydroxy-3-methylbutanoate => 3-methyl-2-oxobutanoate + H2O [RHEA:24809]
  (2R,3R)-2,3-dihydroxy-3-methylpentanoate => (S)-3-methyl-2-oxopentanoate + H2O [RHEA:27694]
  Cofactors: [2Fe-2S] cluster, Mg(2+)
  Evidence for the pathway: by sequence model
